Paper: PMC4729195
Pathway figure: Synthesis of EPO(29–77)
